NAD+ + 3-Mercapto-lactic acid = NADH + 3-Mercapto-pyruvic acid ( Methionine and Cysteine metabolism )

Organism: Homo sapiens
Source: INOH (Pathway Commons 12) MI0029604

Steps:

1. Oxidation/reduction
Inputs: 3-Mercapto-pyruvic acid + NADH
Outputs: NAD+ + 3-Mercapto-lactic acid
Reversible.
Compartment: cell
Enzyme or catalyst: LDHAL6B | LDHA | LDHC | LDHB
Follows, from another pathway: 2-Oxo-glutaric acid + L-Cysteine = L-Glutamic acid + 3-Mercapto-pyruvic acid ( Methionine and Cysteine metabolism )

Participating genes (4): LDHA, LDHAL6B, LDHB, LDHC